Metabolic networks of Corynebacterim glutamicum (a) and Brassica napus (b) corresponding to the experimental fluxes measured by [,]and []respectively
Comparison between elementary flux modes analysis and 13C-metabolic fluxes measured in bacterial and plant cells. Marie Beurton-Aimar, et al. BMC Syst Biol. 2011;5:95-95. PMC3148577, F1

Metabolic networks of Corynebacterim glutamicum (a) and Brassica napus (b) corresponding to the experimental fluxes measured by [,]and []respectively. Each colour indicates a pathway: blue for the TCA cycle, black for glycolysis and pink for the PPP. External metabolites are in bold. Irreversible reactions are indicated by unidirectional arrows.

Candidate Homo sapiens genes, from OCR of the figure and alias matching: AIDA, MAL, VASP, VCL, CIT
